Network: Cohesin dissociation in anaphase
KEGG network element N01486, Homo sapiens
Type: Reference

[Definition]
ANAPC+CDC20 -| PTTG1 -| ESPL1 -| RAD21

[Steps]
(1) ANAPC+CDC20 (ANAPC1+ANAPC2+CDC27+ANAPC4+ANAPC5+CDC16+ANAPC7+CDC23+ANAPC10+ANAPC11+CDC26+ANAPC13+CDC20) inhibits PTTG1.
(2) PTTG1 inhibits ESPL1.
(3) ESPL1 inhibits RAD21.

[Genes]
ANAPC1; anaphase promoting complex subunit 1 (GeneID 64682)
ANAPC2; anaphase promoting complex subunit 2 (GeneID 29882)
CDC27; cell division cycle 27 (GeneID 996)
ANAPC4; anaphase promoting complex subunit 4 (GeneID 29945)
ANAPC5; anaphase promoting complex subunit 5 (GeneID 51433)
CDC16; cell division cycle 16 (GeneID 8881)
ANAPC7; anaphase promoting complex subunit 7 (GeneID 51434)
CDC23; cell division cycle 23 (GeneID 8697)
ANAPC10; anaphase promoting complex subunit 10 (GeneID 10393)
ANAPC11; anaphase promoting complex subunit 11 (GeneID 51529)
CDC26; cell division cycle 26 (GeneID 246184)
ANAPC13; anaphase promoting complex subunit 13 (GeneID 25847)
CDC20; cell division cycle 20 (GeneID 991)
PTTG1; PTTG1 regulator of sister chromatid separation, securin (GeneID 9232)
ESPL1; extra spindle pole bodies like 1, separase (GeneID 9700)
RAD21; RAD21 cohesin complex component (GeneID 5885)

[Network maps]
Chromosome cohesion and segregation (nt06512)

[Pathways]
Cell cycle (hsa04110)

[References]
Boavida A et al. Functional Coupling between DNA Replication and Sister Chromatid Cohesion Establishment. Int J Mol Sci 22:2810 (2021) doi:10.3390/ijms22062810
Krantz ID. Cohesin embraces new phenotypes. Nat Genet 46:1157-8 (2014) doi:10.1038/ng.3123
Kataria M and Yamano H. Interplay between Phosphatases and the Anaphase-Promoting Complex/Cyclosome in Mitosis. Cells 8:E814 (2019) doi:10.3390/cells8080814
